PFCP
Mus musculus, PhosphoSitePlus disease-associated sites

Proteins with other changes (1):
- Epor (erythropoietin receptor): Y455-p deletion of site; Y453-p deletion of site; Y503-p deletion of site; PMID 19336760
